pyranonigrin E biosynthetic gene cluster (FunBGCs FBGC00300)

Organism: Aspergillus niger CBS 513.88
Core enzymes: PKS-NRPS

Genes, in cluster order
- pynA (An11g00250; CAK48258.1): polyketide synthase-nonribosomal peptide synthetase PynA
- pynF (An11g00260; CAK48259.1): major facilitator superfamily transporter PynF
- pynD (An11g00270; CAK48260.1): cytochrome P450 monooxygenase PynD. EC 1.14.14.-
- pynC (An11g00280; CAK48261.1): methyltransferase PynC. EC 2.1.1.-
- pynR (An11g00290; CAK48262.1): transcription factor PynR
- pynG (An11g00300; CAK48263.1): FAD-dependent monooxygenase PynG
- pynH (An11g00310; CAK48264.1): aspartic protease-like protein PynH
- pynI (An11g00320; CAK48265.1): thioesterase PynI
- pynE (An11g00330; CAK48266.1): short-chain dehydrogenase/reductase PynE
- An11g00340 (CAK48267.1): hypothetical protein An11g00340
- pynB (An11g00350; CAK48268.1): FAD-linked oxidoreductase PynB

References: PMID 24106156, PMID 26414728, doi:10.1002/cbic.201300430